Compound: Ultra-long-chain mono-unsaturated (3R)-3-hydroxyacyl-[acyl-carrier protein]
KEGG compound C22867
Also called: Ultra-long-chain mono-unsaturated (3R)-3-hydroxyacyl-[acp]

## Properties
- Formula: C5H8O2SR(R1)

## Reactions
- Ultra-long-chain mono-unsaturated (3R)-3-hydroxyacyl-[acyl-carrier protein] + NADP+ <=> Ultra-long-chain mono-unsaturated 3-oxo-fatty acyl-[acyl-carrier protein] + NADPH + H+ (R13267, EC 1.1.1.-)
- Ultra-long-chain mono-unsaturated (3R)-3-hydroxyacyl-[acyl-carrier protein] <=> Ultra-long-chain mono-unsaturated trans-2-enoyl-[acyl-carrier protein] + H2O (R13268, EC 4.2.1.-)

## Pathways
- Mycolic acid biosynthesis (map00074)
- Metabolic pathways (map01100)
- Biosynthesis of secondary metabolites (map01110)

## Modules
- Meromycolic acid biosynthesis, initiation and elongation FAS II (KasA) (M00885)
- Meromycolic acid biosynthesis, initiation and elongation FAS II (KasA and KasB) (M00886)

## Comment
- Generic compound in reaction hierarchy
- S-R = acyl-carrier protein
- R1 = mono-unsaturated ultra-long-chain

## Cross-references
- PubChem: 497620219
